2-Hexaprenyl-6-methoxy-1,4-benzoquinone + S-Adenosyl-L-methionine <=> 2-Hexaprenyl-3-methyl-6-methoxy-1,4-benzoquinone + S-Adenosyl-L-homocysteine
KEGG reaction R04983

Equation:
2-Hexaprenyl-6-methoxy-1,4-benzoquinone + S-Adenosyl-L-methionine <=> 2-Hexaprenyl-3-methyl-6-methoxy-1,4-benzoquinone + S-Adenosyl-L-homocysteine

Substrate-product pairs:
S-Adenosyl-L-methionine / S-Adenosyl-L-homocysteine (RC00003)
2-Hexaprenyl-6-methoxy-1,4-benzoquinone / 2-Hexaprenyl-3-methyl-6-methoxy-1,4-benzoquinone (RC01253)

Enzymes:
2-methoxy-6-polyprenyl-1,4-benzoquinol methylase (EC 2.1.1.201)

Orthologs:
2-methoxy-6-polyprenyl-1,4-benzoquinol methylase (COQ5, K06127): human COQ5; budding yeast COQ5; Arabidopsis AT5G57300
